# glucan 1,4-alpha-maltotetraohydrolase
EC 3.2.1.60
Class: Hydrolases > Glycosylases > Glycosidases, i.e. enzymes that hydrolyse O- and S-glycosyl compounds
Systematic name: 4-alpha-D-glucan maltotetraohydrolase
Also called: exo-maltotetraohydrolase; 1,4-alpha-D-glucan maltotetraohydrolase

## Reaction
* Hydrolysis of (1->4)-alpha-D-glucosidic linkages in amylaceous polysaccharides, to remove successive maltotetraose residues from the non-reducing chain ends

## Comment
* Compare EC 3.2.1.2 beta-amylase, which removes successive maltose residues, and EC 3.2.1.98 (glucan 1,4-alpha-maltohexaosidase) and EC 3.2.1.116 (glucan 1,4-alpha-maltotriohydrolase).

## Orthologs
* glucan 1,4-alpha-maltotetraohydrolase (mta, K22253)

## History
* EC 3.2.1.60 created 1972

## References
* Nakakuki T et al. Action patterns of various exo-amylases and the anomeric configurations of their products. Carbohydr Res 128:297-310 (1984)
* Robyt JF and Ackerman RJ. Isolation, purification, and characterization of a maltotetraose-producing amylase from Pseudomonas stutzeri. Arch Biochem Biophys 145:105-14 (1971) PMID:5123132
